Target: FSTL1
Organism: Homo sapiens
Identifier: Q12841
Protein name: Follistatin-related protein 1

Regulation collected from pathway and interaction resources:
1. Signalling regulators without a cited paper, each inhibits FSTL1: FST [KEGG]; NOS3 [Wang]
2. AR (Androgen receptor) regulates transcription of FSTL1 [HTRIdb; PMID 20610535]
3. hsa-miR-124-3p targets the mRNA of FSTL1 [miRTarBase; PMID 34007334]
4. hsa-miR-143 targets the mRNA of FSTL1 [miRTarBase; PMID 33709299]
5. hsa-miR-198 targets the mRNA of FSTL1 [miRTarBase; PMID 26386648]
6. hsa-miR-27a targets the mRNA of FSTL1 [miRTarBase; PMID 27498552]
7. Binding partners, no direction known: APPBP2 [HuRI, IntAct, SPIKE; PMID 19060904, 25416956, 32296183]; CD14 [IntAct, Lit-BM-17; PMID 20860622, 22265692]

Intercellular roles and location: extracellular, intracellular, ligand, ligand regulator, secreted